Causal activity model. Organism: Schizosaccharomyces pombe, Schizosaccharomyces pombe 972h-.

1. L-alanine:2-oxoglutarate transaminase activity, enabled by alt1 [GO_REF:0000024]
   L-alanine zwitterion (located in mitochondrial matrix) + 2-oxoglutarate(2-) (located in mitochondrial matrix) => pyruvate (located in mitochondrial matrix) + L-glutamate(1-) (located in mitochondrial matrix) [GO_REF:0000024, GO_REF:0000033]
   occurs in: mitochondrial matrix [GO_REF:0000051]
   part of: L-alanine catabolic process [GO_REF:0000111]

2. L-alanine:glyoxylate transaminase activity, enabled by SPAC1039.07c [GO_REF:0000024]
   L-alanine zwitterion (located in mitochondrial matrix) + glyoxylate (located in mitochondrial matrix) => pyruvate (located in mitochondrial matrix) + glycine zwitterion (located in mitochondrial matrix) [GO_REF:0000024, GO_REF:0000033]
   occurs in: mitochondrial matrix [GO_REF:0000111]
   part of: L-alanine catabolic process [GO_REF:0000024]

3. homocitrate synthase activity, enabled by lys4 [GO_REF:0000033, PMID 16299000, PMID 19776021, PMID 20089861]
   input: acetyl-CoA(4-) (located in mitochondrial matrix)
   occurs in: mitochondrial matrix [GO_REF:0000111]
   part of: L-lysine biosynthetic process [GO_REF:0000033, PMID 16299000, PMID 17622533, PMID 20089861, PMID 3142867]

4. L-glutamate gamma-semialdehyde dehydrogenase (NAD+) activity, enabled by put2 [GO_REF:0000033]
   occurs in: mitochondrial matrix [GO_REF:0000033]
   output: L-glutamate(1-) (located in mitochondrial matrix) [GO_REF:0000033]
   part of: L-proline catabolic process [GO_REF:0000033]

5. glutamine synthetase activity, enabled by gln1 [GO_REF:0000002, GO_REF:0000033, GO_REF:0000116, PMID 13760, PMID 28982178, PMID 2900077, PMID 7773104]
   occurs in: cytosol [PMID 16823372]
   output: L-glutamine zwitterion (located in cytosol) [GO_REF:0000002, GO_REF:0000033, GO_REF:0000116, PMID 13760, PMID 28982178, PMID 2900077, PMID 7773104]
   part of: L-glutamine biosynthetic process [GO_REF:0000002, GO_REF:0000033, PMID 2900077, PMID 7773104]

6. L-glutamine transmembrane transporter activity, enabled by protein
   L-glutamine zwitterion (located in cytosol) => L-glutamine zwitterion (located in mitochondrial matrix)
   occurs in: mitochondrial membrane
   part of: L-glutamine transport

7. glutaminyl-tRNA synthase (glutamine-hydrolyzing) activity, enabled by glutamyl-tRNA(Gln) amidotransferase complex (made of gta1, gta2, gta3) [GO_REF:0000033]
   input: L-glutamine zwitterion (located in mitochondrial matrix); SPMITTRNAGLN.01 [GO_REF:0000111]
   occurs in: mitochondrial matrix [GO_REF:0000111]
   part of: tRNA aminoacylation for protein translation [GO_REF:0000111]

8. glutamate synthase (NADH) activity, enabled by glt1 [GO_REF:0000033, PMID 28982178, PMID 4148397, PMID 7773104, PMID 7903653]
   L-glutamine zwitterion (located in mitochondrial matrix) => L-glutamate(1-) (located in mitochondrial matrix)
   occurs in: mitochondrial matrix [GO_REF:0000111]
   part of: L-glutamate biosynthetic process [GO_REF:0000033]

9. glutamate-tRNA ligase activity, enabled by mse1 [GO_REF:0000033]
   input: L-glutamate(1-) (located in mitochondrial matrix); SPMITTRNAGLU.01
   occurs in: mitochondrial matrix [GO_REF:0000111]
   part of: tRNA aminoacylation for protein translation [GO_REF:0000033]

10. L-alanine:2-oxoglutarate transaminase activity, enabled by alt1 [GO_REF:0000024]
   pyruvate (located in mitochondrial matrix) + L-glutamate(1-) (located in mitochondrial matrix) => L-alanine zwitterion (located in mitochondrial matrix) + 2-oxoglutarate(2-) (located in mitochondrial matrix) [GO_REF:0000024]
   occurs in: mitochondrial matrix [GO_REF:0000111]
   part of: L-alanine biosynthetic process [GO_REF:0000111]

11. alanine-tRNA ligase activity, enabled by ala1 [GO_REF:0000033]
   input: L-alanine zwitterion (located in mitochondrial matrix) [GO_REF:0000033]; SPMITTRNAALA.01
   occurs in: mitochondrial matrix [GO_REF:0000111]
   part of: tRNA aminoacylation for protein translation [GO_REF:0000051]

12. L-glutamate N-acetyltransferase activity, acting on acetyl-L-ornithine as donor, enabled by aga1 [GO_REF:0000024]
   N(2)-acetyl-L-ornithine (located in mitochondrial matrix) + L-glutamate(1-) (located in mitochondrial matrix) => N-acetyl-L-glutamate(2-) (located in mitochondrial matrix) + L-ornithinium(1+) (located in mitochondrial matrix)
   occurs in: mitochondrial matrix [GO_REF:0000033]
   part of: L-arginine biosynthetic process [PMID 32896087]

13. L-ornithine transmembrane transporter activity, enabled by ort1 [GO_REF:0000024]
   L-ornithinium(1+) (located in mitochondrial matrix) => L-ornithinium(1+) (located in cytosol) [GO_REF:0000024]
   occurs in: mitochondrial inner membrane [GO_REF:0000024]
   part of: mitochondrial L-ornithine transmembrane transport [GO_REF:0000024]

14. L-glutamate N-acetyltransferase activity, acting on acetyl-CoA as donor, enabled by arg6 [GO_REF:0000033]
   acetyl-CoA(4-) (located in mitochondrial matrix) + L-glutamate(1-) (located in mitochondrial matrix) => N-acetyl-L-glutamate(2-) (located in mitochondrial matrix) + coenzyme A(4-) (located in mitochondrial matrix)
   occurs in: mitochondrial matrix [GO_REF:0000033]
   part of: L-arginine biosynthetic process [PMID 32896087]

15. L-glutamate dehydrogenase (NAD+) activity, enabled by gdh2 [GO_REF:0000033, PMID 28982178]
   input: L-glutamate(1-) (located in mitochondrial matrix)
   occurs in: mitochondrial matrix [GO_REF:0000111]
   part of: L-glutamate catabolic process [GO_REF:0000033, PMID 28982178]

Gene products: SPAC1039.07c, SPMITTRNAALA.01, SPMITTRNAGLN.01, SPMITTRNAGLU.01, aga1, ala1, alt1, arg6, gdh2, gln1, glt1, gta1, gta2, gta3, lys4, mse1, ort1, put2

Model: L-glutamate biosynthetic process (GO:0097054), L-alanine biosynthetic process (GO:0042852), L-alanine catabolic process (GO:0042853)